Protein degradation through the ubiquitin (Ub)-proteasome pathway
The role of the ubiquitination-proteasome pathway in breast cancer: Applying drugs that affect the ubiquitin-proteasome pathway to the therapy of breast cancer. Robert Z Orlowski, et al. Breast Cancer Res. 2003;5(1):1-7. PMC154126, Figure 1

Protein degradation through the ubiquitin (Ub)-proteasome pathway. Most proteins that are destined for degradation through the Ub-proteasome pathway are first subjected to polyubiquitination. This is accomplished in several stages. (a) The E1 Ub-activating enzyme, in an ATP-dependent reaction, forms an activated complex with Ub and transfers it to the E2 Ub-conjugating protein. (b) The E2 Ub-conjugating protein then transfers Ub to an E3 Ub-ligase protein, which has formed a complex with the target protein. In some cases an E3 Ub-ligase may not be necessary. (c) After several cycles of ubiquitination, the polyubiquitinated target protein is recognized by the proteasomal cap proteins (shaded gray and labeled 19 S cap) through its ubiquitin moieties, which are cleaved off by isopeptidases and recycled. (d) In an ATP-dependent fashion the protein is then unwound and fed into the 20S core through an interior channel, where it is exposed to the active proteolytic enzymes (shaded black). (e) Oligopeptide digestion products (OP) are then released and degraded further to amino acids by oligopeptidases. Some proteins may be subject to proteasomal degradation without the need for prior ubiquitination. Please note that this schematic diagram does not represent the various components to scale. Interested readers are referred to several excellent recent reviews with more detailed descriptions of this pathway [,].
